Schematic signal transduction network representing the observed changes in protein and lipid metabolism in eWAT during sepsis-recovery
Inability to replete white adipose tissue during recovery phase of sepsis is associated with increased autophagy, apoptosis, and proteasome activity. Kristen T. Crowell, et al. Am J Physiol Regul Integr Comp Physiol. 2017 Mar 1;312(3):R388-R399. PMC5402004, F10

Schematic signal transduction network representing the observed changes in protein and lipid metabolism in eWAT during sepsis-recovery. Abbreviations are identified within the text. Bold arrows indicate the activation of selected pathway components; red stars indicate an increase phosphorylation and the presumed activation of the respective substrates; light colored circles indicate phosphorylation sites not altered during sepsis-recovery; dark blue stars indicate a decrease in phosphorylation. Note that the illustration does not depict the intracellular localization of proteins and metabolic pathways and does not identify the cell type within adipose tissue where the sepsis-induced changes occur.

Possible Homo sapiens genes, matched automatically to the figure's text: TSC2, UCP1, TSC1, RHEB, ULK1, EIF4E, NLRP3, EIF2A, ATG5, ATG12, ATF4
